A KEGG ortholog group

## Reactions catalysed
* Protein lysine + S-Adenosyl-L-methionine <=> Protein N6-methyl-L-lysine + S-Adenosyl-L-homocysteine (R03875)
* S-Adenosyl-L-methionine + Protein N6-methyl-L-lysine <=> S-Adenosyl-L-homocysteine + Protein N6,N6-dimethyl-L-lysine (R04866)
* S-Adenosyl-L-methionine + Protein N6,N6-dimethyl-L-lysine <=> S-Adenosyl-L-homocysteine + Protein N6,N6,N6-trimethyl-L-lysine (R04867)

## Pathways
* Lysine degradation (map00310)
* Metabolic pathways (map01100)
* Polycomb repressive complex (map03083)
* MicroRNAs in cancer (map05206)

## Diseases
* Follicular lymphoma (H01613)
* Weaver syndrome (H01751)
* Myelodysplastic/myeloproliferative neoplasms (H02410)
* Chronic myelomonocytic leukemia (H02411)
* Atypical chronic myeloid leukemia (H02412)
* Diffuse large B-cell lymphoma, not otherwise specified (H02434)

## Functional classification
* KEGG Orthology (KO) > Brite Hierarchies > Protein families: genetic information processing > Chromosome and associated proteins
* Enzymes > 2. Transferases > 2.1  Transferring one-carbon groups > 2.1.1  Methyltransferases > 2.1.1.356  [histone H3]-lysine27 N-trimethyltransferase
* Chromosome and associated proteins > Eukaryotic type > Histone modification proteins > HMTs (histone methyltransferases) > HKMTs (histone lysine methyltransferases)
* Chromosome and associated proteins > Eukaryotic type > Histone modification proteins > Polycomb repressive complex (PRC) and associated proteins > PRC2.1
* Chromosome and associated proteins > Eukaryotic type > Histone modification proteins > Polycomb repressive complex (PRC) and associated proteins > PRC2.2

Name of this ortholog: [histone H3]-lysine27 N-trimethyltransferase EZH2
KEGG ortholog K11430
Symbol: EZH2
EC: 2.1.1.356

## Genes in model organisms
* Homo sapiens (human): EZH2
* Mus musculus (house mouse): Ezh2
* Drosophila melanogaster (fruit fly): E(z)
* Caenorhabditis elegans (nematode): mes-2
* Arabidopsis thaliana (thale cress): MEA, SWN
* Rattus norvegicus (rat): Ezh2
* Danio rerio (zebrafish): ezh2
* Oryza sativa japonica (Japanese rice): EZ1, 4340748

## Cross-references
* GO: 0046976

## References
* Margueron R et al. Ezh1 and Ezh2 maintain repressive chromatin through different mechanisms. Mol Cell 32:503-18 (2008) doi:10.1016/j.molcel.2008.11.004
